Organism: Wolinella succinogenes (strain ATCC 29543 / DSM 1740 / CCUG 13145 / JCM 31913 / LMG 7466 / NCTC 11488 / FDC 602W) (Vibrio succinogenes)

Sub-pathway: L-seryl-tRNA(Sec) from L-serine and tRNA(Sec)
Step 1 of 1: Serine--tRNA ligase, gene serS (WS0872), UniProt Q7M9J5, EC 6.1.1.11
  tRNA(Ser) + L-serine + ATP = L-seryl-tRNA(Ser) + AMP + diphosphate + H(+) [RHEA:12292]
  tRNA(Sec) + L-serine + ATP = L-seryl-tRNA(Sec) + AMP + diphosphate + H(+) [RHEA:42580]
  Location: Cytoplasm
  Evidence for the pathway: by sequence model

Sub-pathway: selenocysteinyl-tRNA(Sec) from L-seryl-tRNA(Sec) (bacterial route)
Step 1 of 1: L-seryl-tRNA(Sec) selenium transferase, gene selA (WS0840), UniProt Q7M9L1, EC 2.9.1.1
  L-seryl-tRNA(Sec) + selenophosphate + H(+) = L-selenocysteinyl-tRNA(Sec) + phosphate [RHEA:22728]
  Cofactors: pyridoxal 5'-phosphate
  Location: Cytoplasm
  Evidence for the pathway: by sequence model

Pathway: selenocysteinyl-tRNA(Sec) biosynthesis (aminoacyl-trna biosynthesis) in Wolinella succinogenes (strain ATCC 29543 / DSM 1740 / CCUG 13145 / JCM 31913 / LMG 7466 / NCTC 11488 / FDC 602W) (Vibrio succinogenes).
